Pathway figure: How sphingolipids affect T cells in the resolution of inflammation
Paper: How sphingolipids affect T cells in the resolution of inflammation. Jennifer Christina Hartel, et al. Front Pharmacol. 2022;13:1002915. PMC9513432, F4
Possible Homo sapiens genes, matched automatically to the figure's text: SMAD3, MTOR, IL6, IL10, FOXP3
Possible Mus musculus genes, matched automatically to the figure's text: Smad3, Mtor, Il6, Il10, Foxp3

Caption: Sphingolipid influence on Th17 and Treg imbalance. In a pro-inflammatory setting Th17 differentiation is mediated through mTOR which is activated by S1P1 and IL6 Receptor signalling. MTOR activates S6 phosphorylation resulting in a Th17 favouring expression pattern with ROR(γ)t and IL-17 expression. Blockade of Smad3 activity mediated via S1P1 dependent mTOR pathway inhibits Foxp3 expression. When S1P1 is antagonized, mTOR signalling is diminished and activity of Smad3 mediated through the TGFβ pathway is sustained. Smad3 enhances Foxp3 expression, which impairs SMS1 transcription resulting in an increased level of ceramides in the cytosol. PP2A interacts with those ceramides and attenuates mTOR signalling.
